Reaction: succinyl-CoA + (R)-carnitine + H(+) = CoA + O-succinylcarnitine
Mass and charge balanced.

The same reaction in each source database:
- BiGG: Coenzyme A + Succinyl carnitine = L-Carnitine + Succinyl-CoA

Names: Succ->C4Dcc; Production of succinyl carnitine

Source identifiers: BiGG FAOXC4C4DCc, BiGG SUCCCROT
MetaNetX MNXR104616
